bisphenol AF
Oryzias latipes, Comparative Toxicogenomics Database, MeSH C583074

Bisphenol AF results in increased expression of mRNA:
- 1-SF, ESR1, OL-VIT1, VTG6 (PMID 26086576)
